Protein: Tfeb (transcription factor EB)
Species: Mus musculus
Database: PhosphoSitePlus regulatory sites
Protein type: DNA-binding; Transcription factor
UniProt: Q9R210

Modified sites with a known effect (7):
- S141 phosphorylation: AGNSAPNsPMAMLHI | domain MITF_TFEB_C_3_N | function: intracellular localization | process: autophagy, induced; autophagy, inhibited; transcription, induced | note: inhibits lipophagy | PMID 35948663; 37931656
- S210 phosphorylation: MVGVTSSsCPADLTQ | function: intracellular localization | process: transcription, inhibited | PMID 36097072
- S400 phosphorylation: LDFSHGLsFGGGGDE | function: intracellular localization | process: cell differentiation, induced; transcription, induced | PMID 36507874
- S461 phosphorylation: SPEASKAsSRRSSFS | domain DUF3371 | function: protein stabilization; intracellular localization | process: autophagy, induced; transcription, induced | PMID 23599343; 35686465
- S462 phosphorylation: PEASKASsRRSSFSM | domain DUF3371 | function: protein stabilization; intracellular localization | process: autophagy, induced; transcription, induced | PMID 23599343; 35686465
- S466 phosphorylation: KASSRRSsFSMEEGD | domain DUF3371 | function: protein stabilization; intracellular localization | process: autophagy, inhibited; transcription, induced | note: Cellular clearance inhibited | PMID 23599343; 28165011
- S468 phosphorylation: SSRRSSFsMEEGDVL | domain DUF3371 | function: protein stabilization | process: transcription, induced | PMID 23599343
